(1S,4R)-(+)-Fenchone
KEGG compound C11387
Also called: (+)-Fenchone

## Properties
- Formula: C10H16O
- Exact mass: 152.1201
- Mol weight: 152.23

## Reactions
- (-)-endo-Fenchol + NAD+ <=> (1S,4R)-(+)-Fenchone + NADH + H+ (R09984, EC 1.1.1.322)
- (-)-endo-Fenchol + NADP+ <=> (1S,4R)-(+)-Fenchone + NADPH + H+ (R09985, EC 1.1.1.322)

## Classification
- Lipids > PR  Prenol lipids > PR01 Isoprenoids > PR0102 C10 isoprenoids (monoterpenes) > PR010212 Bicyclic monoterpenoids
- Phytochemical compounds > Terpenoids > Monoterpenoids (C10) > Cyclic monoterpenes

## Cross-references
- CAS: 4695-62-9
- PubChem: 13561
- KNApSAcK: C00003045
- NIKKAJI: J209.323E
